Type: protein
Organism: Homo sapiens

Curated causal relations that act on it:
AHR (Aryl hydrocarbon receptor) increases the expression of [this protein] by transcriptional regulation (indirect).
  Evidence (PMID 18172616; Homo sapiens): Human UDP-glucuronosyltransferase (UGT)1A1 is a critical enzyme responsible for detoxification and metabolism of endogenous and exogenous lipophilic compounds, such as potentially neurotoxic bilirubin and the anticancer drug irinotecan SN-38, via conjugation with glucuronic acid. A 290-bp distal enhancer module, phenobarbital-responsive enhancer module of [this protein] (gtPBREM), fully accounts for constitutive androstane receptor (CAR)-, pregnane X receptor (PXR)-, glucocorticoid receptor (GR)-, and aryl hydrocarbon receptor (AhR)-mediated activation of the [this protein] gene.

HNF1A (Hepatocyte nuclear factor 1-alpha) increases the expression of [this protein] by transcriptional regulation (indirect).
  Evidence (PMID 18172616; Homo sapiens): This study indicates that hepatocyte nuclear factor 1alpha (HNF1alpha) bound to the proximal promoter motif not only enhances the basal reporter activity of [this protein], including the distal (-3570/-3180) and proximal (-165/-1) regions, but also influences the transcriptional regulation of [this protein] by CAR, PXR, GR, and AhR to markedly enhance reporter activities.

NR1I2 (Nuclear receptor subfamily 1 group I member 2) increases the expression of [this protein] by transcriptional regulation (indirect).
  Evidence (PMID 18172616; Homo sapiens): This study indicates that hepatocyte nuclear factor 1alpha (HNF1alpha) bound to the proximal promoter motif not only enhances the basal reporter activity of [this protein], including the distal (-3570/-3180) and proximal (-165/-1) regions, but also influences the transcriptional regulation of [this protein] by CAR, PXR, GR, and AhR to markedly enhance reporter activities.

NR1I3 (Nuclear receptor subfamily 1 group I member 3) increases the expression of [this protein] by transcriptional regulation (indirect).
  Evidence (PMID 18172616; Homo sapiens): This study indicates that hepatocyte nuclear factor 1alpha (HNF1alpha) bound to the proximal promoter motif not only enhances the basal reporter activity of [this protein], including the distal (-3570/-3180) and proximal (-165/-1) regions, but also influences the transcriptional regulation of [this protein] by CAR, PXR, GR, and AhR to markedly enhance reporter activities.

NR3C1 (Glucocorticoid receptor) increases the expression of [this protein] by transcriptional regulation (indirect).
  Evidence (PMID 18172616; Homo sapiens): This study indicates that hepatocyte nuclear factor 1alpha (HNF1alpha) bound to the proximal promoter motif not only enhances the basal reporter activity of [this protein], including the distal (-3570/-3180) and proximal (-165/-1) regions, but also influences the transcriptional regulation of [this protein] by CAR, PXR, GR, and AhR to markedly enhance reporter activities.

1-naphthol (chemical) down-regulates the activity of [this protein] by chemical inhibition.
  Evidence (PMID 21030469; Homo sapiens, HEK-293 cell): Fourteen of the compounds studied inhibited both bilirubin and estradiol glucuronidation (Table 1). Among these 14 compounds, ritonavir, anthraflavic acid, levothyroxine, riluzole, baicalein, farnesol, 4′-OH-phenytoin, 4-methylumbelliferone, raltegravir, and 1-naphthol exhibited very similar IC50 values (differences less than 2-fold) on both bilirubin glucuronidation and estradiol-3-glucuronidation (Table 1). Ketoconazole, carvedilol, and niflumic acid exhibited more disparity with respect to inhibition of the two reactions in that these compounds exhibited at least a 2-fold higher IC50 value against bilirubin glucuronidation than against estradiol-3-glucuronidation. SN-38 only weakly inhibited bilirubin glucuronidation (IC50 = 356 μM) and seemed to be a partial inhibitor of estradiol-3-glucuronidation.

4-methylumbelliferone (chemical) down-regulates the activity of [this protein] by chemical inhibition.
  Evidence (PMID 21030469; Homo sapiens, HEK-293 cell): Fourteen of the compounds studied inhibited both bilirubin and estradiol glucuronidation (Table 1). Among these 14 compounds, ritonavir, anthraflavic acid, levothyroxine, riluzole, baicalein, farnesol, 4′-OH-phenytoin, 4-methylumbelliferone, raltegravir, and 1-naphthol exhibited very similar IC50 values (differences less than 2-fold) on both bilirubin glucuronidation and estradiol-3-glucuronidation (Table 1). Ketoconazole, carvedilol, and niflumic acid exhibited more disparity with respect to inhibition of the two reactions in that these compounds exhibited at least a 2-fold higher IC50 value against bilirubin glucuronidation than against estradiol-3-glucuronidation. SN-38 only weakly inhibited bilirubin glucuronidation (IC50 = 356 μM) and seemed to be a partial inhibitor of estradiol-3-glucuronidation.

L-thyroxine(1-) (chemical) down-regulates the activity of [this protein] by chemical inhibition.
  Evidence (PMID 21030469; Homo sapiens, HEK-293 cell): Fourteen of the compounds studied inhibited both bilirubin and estradiol glucuronidation (Table 1). Among these 14 compounds, ritonavir, anthraflavic acid, levothyroxine, riluzole, baicalein, farnesol, 4′-OH-phenytoin, 4-methylumbelliferone, raltegravir, and 1-naphthol exhibited very similar IC50 values (differences less than 2-fold) on both bilirubin glucuronidation and estradiol-3-glucuronidation (Table 1). Ketoconazole, carvedilol, and niflumic acid exhibited more disparity with respect to inhibition of the two reactions in that these compounds exhibited at least a 2-fold higher IC50 value against bilirubin glucuronidation than against estradiol-3-glucuronidation. SN-38 only weakly inhibited bilirubin glucuronidation (IC50 = 356 μM) and seemed to be a partial inhibitor of estradiol-3-glucuronidation.

Niflumic acid (chemical) down-regulates the activity of [this protein] by chemical inhibition.
  Evidence (PMID 21030469; Homo sapiens, HEK-293 cell): Fourteen of the compounds studied inhibited both bilirubin and estradiol glucuronidation (Table 1). Among these 14 compounds, ritonavir, anthraflavic acid, levothyroxine, riluzole, baicalein, farnesol, 4′-OH-phenytoin, 4-methylumbelliferone, raltegravir, and 1-naphthol exhibited very similar IC50 values (differences less than 2-fold) on both bilirubin glucuronidation and estradiol-3-glucuronidation (Table 1). Ketoconazole, carvedilol, and niflumic acid exhibited more disparity with respect to inhibition of the two reactions in that these compounds exhibited at least a 2-fold higher IC50 value against bilirubin glucuronidation than against estradiol-3-glucuronidation. SN-38 only weakly inhibited bilirubin glucuronidation (IC50 = 356 μM) and seemed to be a partial inhibitor of estradiol-3-glucuronidation.

Raltegravir (chemical) down-regulates the activity of [this protein] by chemical inhibition.
  Evidence (PMID 21030469; Homo sapiens): Fourteen of the compounds studied inhibited both bilirubin and estradiol glucuronidation (Table 1). Among these 14 compounds, ritonavir, anthraflavic acid, levothyroxine, riluzole, baicalein, farnesol, 4′-OH-phenytoin, 4-methylumbelliferone, raltegravir, and 1-naphthol exhibited very similar IC50 values (differences less than 2-fold) on both bilirubin glucuronidation and estradiol-3-glucuronidation (Table 1). Ketoconazole, carvedilol, and niflumic acid exhibited more disparity with respect to inhibition of the two reactions in that these compounds exhibited at least a 2-fold higher IC50 value against bilirubin glucuronidation than against estradiol-3-glucuronidation. SN-38 only weakly inhibited bilirubin glucuronidation (IC50 = 356 μM) and seemed to be a partial inhibitor of estradiol-3-glucuronidation.

Riluzole (chemical) down-regulates the activity of [this protein] by chemical inhibition.
  Evidence (PMID 21030469; Homo sapiens): Fourteen of the compounds studied inhibited both bilirubin and estradiol glucuronidation (Table 1). Among these 14 compounds, ritonavir, anthraflavic acid, levothyroxine, riluzole, baicalein, farnesol, 4′-OH-phenytoin, 4-methylumbelliferone, raltegravir, and 1-naphthol exhibited very similar IC50 values (differences less than 2-fold) on both bilirubin glucuronidation and estradiol-3-glucuronidation (Table 1). Ketoconazole, carvedilol, and niflumic acid exhibited more disparity with respect to inhibition of the two reactions in that these compounds exhibited at least a 2-fold higher IC50 value against bilirubin glucuronidation than against estradiol-3-glucuronidation. SN-38 only weakly inhibited bilirubin glucuronidation (IC50 = 356 μM) and seemed to be a partial inhibitor of estradiol-3-glucuronidation.

anthraflavic acid (chemical) down-regulates the activity of [this protein] by chemical inhibition.
  Evidence (PMID 21030469; Homo sapiens, HEK-293 cell): Fourteen of the compounds studied inhibited both bilirubin and estradiol glucuronidation (Table 1). Among these 14 compounds, ritonavir, anthraflavic acid, levothyroxine, riluzole, baicalein, farnesol, 4′-OH-phenytoin, 4-methylumbelliferone, raltegravir, and 1-naphthol exhibited very similar IC50 values (differences less than 2-fold) on both bilirubin glucuronidation and estradiol-3-glucuronidation (Table 1). Ketoconazole, carvedilol, and niflumic acid exhibited more disparity with respect to inhibition of the two reactions in that these compounds exhibited at least a 2-fold higher IC50 value against bilirubin glucuronidation than against estradiol-3-glucuronidation. SN-38 only weakly inhibited bilirubin glucuronidation (IC50 = 356 μM) and seemed to be a partial inhibitor of estradiol-3-glucuronidation.

baicalein (chemical) down-regulates the activity of [this protein] by chemical inhibition.
  Evidence (PMID 21030469; Homo sapiens, HEK-293 cell): Fourteen of the compounds studied inhibited both bilirubin and estradiol glucuronidation (Table 1). Among these 14 compounds, ritonavir, anthraflavic acid, levothyroxine, riluzole, baicalein, farnesol, 4′-OH-phenytoin, 4-methylumbelliferone, raltegravir, and 1-naphthol exhibited very similar IC50 values (differences less than 2-fold) on both bilirubin glucuronidation and estradiol-3-glucuronidation (Table 1). Ketoconazole, carvedilol, and niflumic acid exhibited more disparity with respect to inhibition of the two reactions in that these compounds exhibited at least a 2-fold higher IC50 value against bilirubin glucuronidation than against estradiol-3-glucuronidation. SN-38 only weakly inhibited bilirubin glucuronidation (IC50 = 356 μM) and seemed to be a partial inhibitor of estradiol-3-glucuronidation.

carvedilol (chemical) down-regulates the activity of [this protein] by chemical inhibition.
  Evidence (PMID 21030469; Homo sapiens, HEK-293 cell): Fourteen of the compounds studied inhibited both bilirubin and estradiol glucuronidation (Table 1). Among these 14 compounds, ritonavir, anthraflavic acid, levothyroxine, riluzole, baicalein, farnesol, 4′-OH-phenytoin, 4-methylumbelliferone, raltegravir, and 1-naphthol exhibited very similar IC50 values (differences less than 2-fold) on both bilirubin glucuronidation and estradiol-3-glucuronidation (Table 1). Ketoconazole, carvedilol, and niflumic acid exhibited more disparity with respect to inhibition of the two reactions in that these compounds exhibited at least a 2-fold higher IC50 value against bilirubin glucuronidation than against estradiol-3-glucuronidation. SN-38 only weakly inhibited bilirubin glucuronidation (IC50 = 356 μM) and seemed to be a partial inhibitor of estradiol-3-glucuronidation.

farnesol (chemical) down-regulates the activity of [this protein] by chemical inhibition.
  Evidence (PMID 21030469; Homo sapiens, HEK-293 cell): Fourteen of the compounds studied inhibited both bilirubin and estradiol glucuronidation (Table 1). Among these 14 compounds, ritonavir, anthraflavic acid, levothyroxine, riluzole, baicalein, farnesol, 4′-OH-phenytoin, 4-methylumbelliferone, raltegravir, and 1-naphthol exhibited very similar IC50 values (differences less than 2-fold) on both bilirubin glucuronidation and estradiol-3-glucuronidation (Table 1). Ketoconazole, carvedilol, and niflumic acid exhibited more disparity with respect to inhibition of the two reactions in that these compounds exhibited at least a 2-fold higher IC50 value against bilirubin glucuronidation than against estradiol-3-glucuronidation. SN-38 only weakly inhibited bilirubin glucuronidation (IC50 = 356 μM) and seemed to be a partial inhibitor of estradiol-3-glucuronidation.

ketoconazole (chemical) down-regulates the activity of [this protein] by chemical inhibition.
  Evidence (PMID 21030469; Homo sapiens, HEK-293 cell): Fourteen of the compounds studied inhibited both bilirubin and estradiol glucuronidation (Table 1). Among these 14 compounds, ritonavir, anthraflavic acid, levothyroxine, riluzole, baicalein, farnesol, 4′-OH-phenytoin, 4-methylumbelliferone, raltegravir, and 1-naphthol exhibited very similar IC50 values (differences less than 2-fold) on both bilirubin glucuronidation and estradiol-3-glucuronidation (Table 1). Ketoconazole, carvedilol, and niflumic acid exhibited more disparity with respect to inhibition of the two reactions in that these compounds exhibited at least a 2-fold higher IC50 value against bilirubin glucuronidation than against estradiol-3-glucuronidation. SN-38 only weakly inhibited bilirubin glucuronidation (IC50 = 356 μM) and seemed to be a partial inhibitor of estradiol-3-glucuronidation.

phenytoin (chemical) down-regulates the activity of [this protein] by chemical inhibition.
  Evidence (PMID 21030469; Homo sapiens, HEK-293 cell): Fourteen of the compounds studied inhibited both bilirubin and estradiol glucuronidation (Table 1). Among these 14 compounds, ritonavir, anthraflavic acid, levothyroxine, riluzole, baicalein, farnesol, 4′-OH-phenytoin, 4-methylumbelliferone, raltegravir, and 1-naphthol exhibited very similar IC50 values (differences less than 2-fold) on both bilirubin glucuronidation and estradiol-3-glucuronidation (Table 1). Ketoconazole, carvedilol, and niflumic acid exhibited more disparity with respect to inhibition of the two reactions in that these compounds exhibited at least a 2-fold higher IC50 value against bilirubin glucuronidation than against estradiol-3-glucuronidation. SN-38 only weakly inhibited bilirubin glucuronidation (IC50 = 356 μM) and seemed to be a partial inhibitor of estradiol-3-glucuronidation.

ritonavir (chemical) down-regulates the activity of [this protein] by chemical inhibition.
  Evidence (PMID 21030469; Homo sapiens): Fourteen of the compounds studied inhibited both bilirubin and estradiol glucuronidation (Table 1). Among these 14 compounds, ritonavir, anthraflavic acid, levothyroxine, riluzole, baicalein, farnesol, 4′-OH-phenytoin, 4-methylumbelliferone, raltegravir, and 1-naphthol exhibited very similar IC50 values (differences less than 2-fold) on both bilirubin glucuronidation and estradiol-3-glucuronidation (Table 1). Ketoconazole, carvedilol, and niflumic acid exhibited more disparity with respect to inhibition of the two reactions in that these compounds exhibited at least a 2-fold higher IC50 value against bilirubin glucuronidation than against estradiol-3-glucuronidation. SN-38 only weakly inhibited bilirubin glucuronidation (IC50 = 356 μM) and seemed to be a partial inhibitor of estradiol-3-glucuronidation.

Regulated entity: UGT1A1
Identifier: P22309
Protein name: UDP-glucuronosyltransferase 1A1